MNXR205847: reaction in the MetaNetX namespace

Reaction: Chicory inulin (MNXM1560632) [side 1] = Chicory inulin (MNXM1560632) [side 2]
Mass and charge balanced. Transport between compartments.

The same reaction in each source database:
- VMH INULINtex: Chicory inulin [extracellular] => Chicory inulin [periplasm]
